Recon3D flux-consistent model: Inositol phosphate metabolism
Organism: Homo sapiens
65 reactions and 91 genes.

1. Myo-Inositol-1-Phosphate Synthase, EC 5.5.1.4
   D-Glucose 6-Phosphate -> 1D-Myo-Inositol 1-Phosphate  (cytosol)
   Genes: ISYNA1
   Evidence: PMID 12941308

2. Myo-Inositol 1-Phosphatase, EC 3.1.3.25
   H2O + 1D-Myo-Inositol 1-Phosphate -> Orthophosphate + Myo-Inositol  (cytosol)
   Genes: IMPA1 or IMPA2 or MTMR1 or MTMR2
   Evidence: PMID 1377913, 2906139, 9322233

3. Inositol Oxygenase, EC 1.13.99.1
   Oxygen + Myo-Inositol -> H2O + H+ + D-Glucuronate  (cytosol)
   Genes: MIOX
   Evidence: PMID 15504367

4. 5-Diphosphoinositol-1, 2, 3, 4, 6-Pentakisphosphate Diphosphohydrolase, Nuclear, EC 3.6.1.52
   H2O + 5-Diphosphoinositol Pentakisphosphate -> H+ + Myo-Inositol Hexakisphosphate + Orthophosphate  (nucleus)
   Genes: IP6K2 or IP6K1 or IP6K2 or IP6K2 or IP6K1 or IP6K2 or IP6K3 or IP6K2 or IP6K2
   Evidence: PMID 11502751

5. 1D-Myo-Inositol-3-Phosphate Lyase (Isomerizing), EC 5.5.1.4
   D-Glucose 6-Phosphate -> 1D-Myo-Inositol 3-Phosphate  (cytosol)
   Genes: ISYNA1
   KEGG R07324

6. Myo-Inositol 3-Phosphatase, EC 3.1.3.25
   H2O + 1D-Myo-Inositol 3-Phosphate -> Orthophosphate + Myo-Inositol  (cytosol)
   Genes: IMPA1 or IMPA2
   Evidence: PMID 1377913, 2906139, 9322233

7. HMR 8395, EC 2.7.1.137
   Phosphatidylethanolamine + Phosphoethanolaminyl-Trimannosyl-Glucosaminyl-Acylphosphatidylinositol (H6) -> (Phosphoethanolaminyl-Mannosyl),(Phosphoethanolaminyl)-Dimannosyl-Glucosaminyl-Acylphosphatidylinositol (H7) + 1,2-Diacylglycerol-Ld-Pe-Pool  (endoplasmic reticulum)
   Genes: PIGF or PIGG

8. HMR 8399, EC 2.7.-.-
   Phosphatidylethanolamine + (Phosphoethanolaminyl-Mannosyl),(Phosphoethanolaminyl)-Dimannosyl-Glucosaminyl-Acylphosphatidylinositol (H7) -> Gpi Heparan Sulfate + 1,2-Diacylglycerol-Ld-Pe-Pool  (endoplasmic reticulum)
   Genes: PIGN

9. HMR 8397, EC 2.7.-.-
   Phosphatidylethanolamine + Phosphoethanolaminyl-Trimannosyl-Glucosaminyl-Acylphosphatidylinositol (H6) -> (Phosphoethanolaminyl-Dimannosyl),(Phosphoethanolaminyl)-Mannosyl-Glucosaminyl-Acylphosphatidylinositol (H7) + 1,2-Diacylglycerol-Ld-Pe-Pool  (endoplasmic reticulum)
   Genes: PIGN

10. Inositol-1, 3, 4, 5-Trisphosphate 5-Phosphatase, EC 3.1.3.56
   H2O + 1D-Myo-Inositol 1,3,4,5-Tetrakisphosphate -> Orthophosphate + 1D-Myo-Inositol 1,3,4-Trisphosphate  (cytosol)
   Genes: INPP5D or SYNJ1 or INPPL1 or INPP5J or SYNJ1 or INPP5J or INPP5B or INPP5E or INPP5A
   Evidence: PMID 10593988, 10764818, 15261714, 2906139, 7721860, 8006039, 8013665, 8530088, 8769125, 9428629, 9824312

11. Inositol-1, 3, 4-Trisphosphate 4-Phosphatase, EC 3.1.3.66
   H2O + 1D-Myo-Inositol 1,3,4-Trisphosphate -> Orthophosphate + 1D-Myo-Inositol 1,3-Bisphosphate  (cytosol)
   Evidence: PMID 2906139

12. Inositol-1, 3-Bisphosphate 3-Phosphatase, EC 3.1.3.64
   H2O + 1D-Myo-Inositol 1,3-Bisphosphate -> Orthophosphate + 1D-Myo-Inositol 1-Phosphate  (cytosol)
   Evidence: PMID 2906139

13. Inositol-1, 3, 4-Trisphosphate 1-Phosphatase, EC 3.1.3.61
   H2O + 1D-Myo-Inositol 1,3,4-Trisphosphate -> Orthophosphate + 1D-Myo-Inositol 3,4-Bisphosphate  (cytosol)
   Genes: INPP1
   Evidence: PMID 2906139, 8390685

14. Inositol-3, 4-Bisphosphate 4-Phosphatase, EC 3.1.3.66
   H2O + 1D-Myo-Inositol 3,4-Bisphosphate -> Orthophosphate + 1D-Myo-Inositol 3-Phosphate  (cytosol)
   Genes: INPP4A or INPP4A or INPP4B
   Evidence: PMID 2906139, 7608176, 9295334

15. ATP:1D-Myo-Inositol-1, 3, 4-Trisphosphate 5-Phosphotransferase, EC 2.7.1.159
   ATP + 1D-Myo-Inositol 1,3,4-Trisphosphate -> H+ + ADP + 1D-Myo-Inositol 1,3,4,5-Tetrakisphosphate  (cytosol)
   Genes: ITPK1
   KEGG R03428

16. D-Myo-Inositol 1, 3, 4, 5-Tetrakisphosphate 3-Phosphohydrolase, EC 3.1.3.62
   H2O + 1D-Myo-Inositol 1,3,4,5-Tetrakisphosphate -> Orthophosphate + 1D-Myo-Inositol 1,4,5-Trisphosphate  (cytosol)
   Genes: MINPP1
   KEGG R03434

17. Inositol-1, 4, 5-Trisphosphate 3-Kinase, EC 2.7.1.127
   ATP + 1D-Myo-Inositol 1,4,5-Trisphosphate -> H+ + ADP + 1D-Myo-Inositol 1,3,4,5-Tetrakisphosphate  (cytosol)
   Genes: ITPKA or ITPKC or ITPKB
   Evidence: PMID 11085927, 1654894, 2906139

18. Inositol-1, 4, 5-Trisphosphate 5-Phosphatase, EC 3.1.3.56
   H2O + 1D-Myo-Inositol 1,4,5-Trisphosphate -> Orthophosphate + (1R,2R,3R,4R,5R,6S)-2,3,5,6-Tetrahydroxy-4-(Phosphonatooxy)Cyclohexyl Phosphate  (cytosol)
   Genes: INPP5D or SYNJ1 or INPPL1 or INPP5J or SYNJ1 or INPP5J or INPP5B or INPP5E or INPP5A
   Evidence: PMID 10593988, 10764818, 15261714, 2906139, 7721860, 8006039, 8013665, 8530088, 8769125, 9428629, 9824312

19. Inositol-1, 4-Bisphosphate 4-Phosphatase
   H2O + (1R,2R,3R,4R,5R,6S)-2,3,5,6-Tetrahydroxy-4-(Phosphonatooxy)Cyclohexyl Phosphate -> Orthophosphate + 1D-Myo-Inositol 1-Phosphate  (cytosol)
   Evidence: PMID 2906139

20. Inositol-1, 4-Bisphosphate 1-Phosphatase, EC 3.1.3.61
   H2O + (1R,2R,3R,4R,5R,6S)-2,3,5,6-Tetrahydroxy-4-(Phosphonatooxy)Cyclohexyl Phosphate -> Orthophosphate + 1D-Myo-Inositol 4-Phosphate  (cytosol)
   Genes: INPP1
   Evidence: PMID 2906139, 8390685

21. Myo-Inositol 4-Phosphatase, EC 3.1.3.25
   H2O + 1D-Myo-Inositol 4-Phosphate -> Orthophosphate + Myo-Inositol  (cytosol)
   Genes: IMPA1 or IMPA2
   Evidence: PMID 1377913, 2906139, 9322233

22. Phosphatidylinositol-3, 4, 5-Trisphosphate 3-Phosphatase, EC 3.1.3.67
   H2O + 1-Phosphatidyl-1D-Myo-Inositol 3,4,5-Trisphosphate -> Orthophosphate + Phosphatidylinositol 4,5-Bisphosphate  (cytosol)
   Genes: PTEN
   Evidence: PMID 11463863

23. Phosphatidylinositol 4, 5-Bisphosphate 3-Kinase, EC 2.7.1.153
   ATP + Phosphatidylinositol 4,5-Bisphosphate -> H+ + ADP + 1-Phosphatidyl-1D-Myo-Inositol 3,4,5-Trisphosphate  (cytosol)
   Genes: (PIK3CB and PIK3R1) or (PIK3CD and PIK3R3) or (PIK3R2 and PIK3CA) or (PIK3CD and PIK3R1) or (PIK3CD and PIK3R1) or (PIK3CB and PIK3R1) or (PIK3R2 and PIK3CB) or (PIK3R1 and PIK3CA) or (HCST and PIK3CG) or (PIK3R5 and PIK3CG) or (PIK3R1 and PIK3CD) or (PIK3CA and PIK3R1) or (PIK3CA and PIK3R3) or (PIK3CA and PIK3R1) or (PIK3CB and PIK3R3) or (PIK3CD and PIK3R2) or (PIK3R1 and PIK3CB)
   Evidence: PMID 12507995, 15780590, 2174051, 7624799, 7713498, 8246984, 9113989

24. Phosphatidylinositol-3, 4, 5-Trisphosphate 5-Phosphatase, EC 1.5.1.12
   H2O + 1-Phosphatidyl-1D-Myo-Inositol 3,4,5-Trisphosphate -> Orthophosphate + 1-Phosphatidyl-1D-Myo-Inositol 3,4-Bisphosphate  (cytosol)
   Genes: INPP5B or INPP5J or INPP5D or INPPL1 or SYNJ2 or INPP5E or SYNJ1 or INPP5J or SYNJ1 or INPP5A
   Evidence: PMID 10358929

25. Phosphatidylinositol 3, 4-Bisphosphate 5-Kinase
   ATP + 1-Phosphatidyl-1D-Myo-Inositol 3,4-Bisphosphate -> H+ + ADP + 1-Phosphatidyl-1D-Myo-Inositol 3,4,5-Trisphosphate  (cytosol)
   Genes: PIP5K1A or PIP5K1C or PIP5K1B
   Evidence: PMID 10358929, 1850246, 1851250, 2174884, 8042983

26. Phosphatidylinositol-3, 4, 5-Trisphosphate 3-Phosphatase, EC 3.1.3.67
   H2O + 1-Phosphatidyl-1D-Myo-Inositol 3,4,5-Trisphosphate -> Orthophosphate + 1-Phosphatidyl-1D-Myo-Inositol 3,5-Bisphosphate  (cytosol)
   Genes: TPTE2 or PTEN
   Evidence: PMID 7556092

27. HMR 6545, EC 3.1.3.-
   H2O + 1-Phosphatidyl-1D-Myo-Inositol 3,5-Bisphosphate -> Orthophosphate + 1-Phosphatidyl-1D-Myo-Inositol 3-Phosphate  (cytosol)
   Genes: MTMR7 or PHPT1 or MTMR1 or MTMR2 or MTMR8 or TNS2 or NT5DC3 or FIG4 or PLPPR5 or NT5C or SGPP1 or CTDSPL2 or PTPRQ or MTMR6 or DUSP11 or PTPDC1 or PLPP7 or SGPP2 or MTMR14 or INPPL1 or PMPCA or INPP5F or NT5M or PLPP6 or SACM1L or MDP1

28. Phosphatidylinositol 3-Phosphate 4-Kinase, EC 2.7.1.68
   ATP + 1-Phosphatidyl-1D-Myo-Inositol 3-Phosphate -> H+ + ADP + 1-Phosphatidyl-1D-Myo-Inositol 3,4-Bisphosphate  (cytosol)
   Genes: PI4K2A or PI4KA or PIP5K1A or PIP5K1C or PIP5K1B or PI4KB
   Evidence: PMID 10358929, 9211928, 9367159
   Note: NCD FULLR corresponds to acyl/R groups in texts. NJ changed EC from 2.7.1.149 (pail5p) to 2.7.1.68 (pail4p) - NCD

29. 1-Phosphatidyl-1D-Myo-Inositol-3, 4-Bisphosphate 4-Phosphohydrolase, EC 3.1.3.66
   H2O + 1-Phosphatidyl-1D-Myo-Inositol 3,4-Bisphosphate -> Orthophosphate + 1-Phosphatidyl-1D-Myo-Inositol 3-Phosphate  (cytosol)
   Genes: INPP4A or INPP4B
   KEGG R07299

30. Phosphatidylinositol 3-Phosphate 5-Kinase, EC 2.7.1.68
   ATP + 1-Phosphatidyl-1D-Myo-Inositol 3-Phosphate -> H+ + ADP + 1-Phosphatidyl-1D-Myo-Inositol 3,5-Bisphosphate  (cytosol)
   Genes: PIP5K1A or PIP5K1C or PIP5K1B
   Evidence: PMID 10358929
   Note: NCD FULLR corresponds to acyl/R groups in texts. NJ changed EC from 2.7.1.149 (pail5p) to 2.7.1.68 (pail4p) - NCD

31. 1-Phosphatidylinositol-4-Phosphate 5-Kinase, EC 2.7.1.68
   ATP + 1-Phosphatidyl-1D-Myo-Inositol 3,5-Bisphosphate -> H+ + ADP + 1-Phosphatidyl-1D-Myo-Inositol 3,4,5-Trisphosphate  (cytosol)
   Genes: PIP5K1B or PIP5K1A or PIP5KL1 or PIP5K1C
   Evidence: PMID 9211928, 10231032, 11493657, 10358929

32. Phosphatidylinositol-3, 4, 5-Trisphosphate 3-Phosphatase, EC 3.1.3.67
   H2O + 1-Phosphatidyl-1D-Myo-Inositol 3,4-Bisphosphate -> Orthophosphate + 1-Phosphatidyl-1D-Myo-Inositol 4-Phosphate  (cytosol)
   Genes: TPTE2 or PTEN

33. Phosphatidylinositol 4-Phosphate 3-Kinase, EC 2.7.1.68
   ATP + 1-Phosphatidyl-1D-Myo-Inositol 4-Phosphate -> H+ + ADP + 1-Phosphatidyl-1D-Myo-Inositol 3,4-Bisphosphate  (cytosol)
   Genes: (PIK3CB and PIK3R1) or (PIK3R2 and PIK3CA) or (PIK3CD and PIK3R2) or (PIK3C2B) or (PIK3C2A) or (PIK3CD and PIK3R3) or (PIK3CD and PIK3R1) or (PIK3CB and PIK3R3) or (PIK3R1 and PIK3CA) or (PIK3C2G) or (PIK3CB and PIK3R1) or (PIK3R2 and PIK3CB) or (PIK3R5 and PIK3CG) or (PIK3CD and PIK3R1) or (PIK3R1 and PIK3CD) or (PIK3CA and PIK3R3) or (PIK3CA and PIK3R1) or (HCST and PIK3CG) or (PIK3R1 and PIK3CB) or (PIK3CA and PIK3R1)
   Evidence: PMID 7624799, 7713498, 8246984, 9113989, 9337861, 9830063, 9878262
   Note: NCD Notice that contrary to some standards in texts, KEGG, etc, the Rtotal group accounts for the whole fatty acyl CoA (so the CHO only accounts for the core backbone), manner in which Rtotal was produced accounts for O and H balances. Formation of the Rtotal group (rxn flux)accounted for mass balance for CoA NJ changed EC from 2.7.1.149 (pail5p) to 2.7.1.68 (pail4p) - NCD

34. Phosphatidylinositol 4-Phosphate Phospholipase C, EC 2.7.1.68
   H2O + 1-Phosphatidyl-1D-Myo-Inositol 4-Phosphate -> H+ + Diglyceride + (1R,2R,3R,4R,5R,6S)-2,3,5,6-Tetrahydroxy-4-(Phosphonatooxy)Cyclohexyl Phosphate  (cytosol)
   Genes: PLCB1 or PLCE1 or PLCH2 or PLCD3 or PLCZ1 or PLCH1 or PLCL1 or PLCB3 or PLCD1 or PLCXD2 or PLCB4 or PLCB1 or PLCG1 or PLCG1 or PLCG2 or PLCB2 or PLCB4 or PLCD4
   Evidence: PMID 10702670, 10702683, 10760467, 11022047, 11022048, 11118617, 12117804, 12213492, 12416999, 13333955, 15140260, 1644792, 2167438, 7607669, 7612006, 7633416, 7789993, 7835906, 7849701, 7890667, 8530101, 9345909

35. Phosphatidylinositol-4-Phosphate 4-Phosphatase, EC 2.7.1.68
   H2O + 1-Phosphatidyl-1D-Myo-Inositol 4-Phosphate -> Orthophosphate + 1-Phosphatidyl-1D-Myo-Inositol  (cytosol)
   Evidence: PMID 2425833

36. Phosphatidylinositol 3-Kinase, EC 2.7.1.137
   ATP + 1-Phosphatidyl-1D-Myo-Inositol -> H+ + ADP + 1-Phosphatidyl-1D-Myo-Inositol 3-Phosphate  (cytosol)
   Genes: (PIK3R1 and PIK3CB) or (PIK3R5 and PIK3CG) or (PIK3CA and PIK3R1) or (PIK3CD and PIK3R1) or PIK3C2B or PIK3C2A or (PIK3CD and PIK3R2) or (PIK3R1 and PIK3CD) or (PIK3R2 and PIK3CB) or (PIK3CA and PIK3R1) or PIK3C2G or (PIK3CA and PIK3R3) or (PIK3CB and PIK3R1) or (HCST and PIK3CG) or (PIK3CB and PIK3R3) or (PIK3CD and PIK3R1) or (PIK3R2 and PIK3CA) or PIK3C3 or (PIK3CD and PIK3R3) or (PIK3CB and PIK3R1) or (PIK3R1 and PIK3CA)
   Evidence: PMID 7624799, 7628435, 7713498, 8246984, 9113989, 9337861, 9830063, 9878262

37. Phosphatidylinositol 5-Kinase, EC 2.7.1.68
   ATP + 1-Phosphatidyl-1D-Myo-Inositol -> H+ + ADP + 1-Phosphatidyl-1D-Myo-Inositol 5-Phosphate  (cytosol)
   Genes: PIP5K1A or PIP5K1C or PIP5K1B
   Evidence: PMID 10358929, 9660759

38. Phosphatidylinositol-5-Phosphate 3-Kinase, EC 2.7.1.153
   ATP + 1-Phosphatidyl-1D-Myo-Inositol 5-Phosphate -> H+ + ADP + 1-Phosphatidyl-1D-Myo-Inositol 3,5-Bisphosphate  (cytosol)
   Genes: (PIK3R1 and PIK3CB) or (PIK3R5 and PIK3CG) or (PIK3R1 and PIK3CA) or (PIK3CD and PIK3R1) or (PIK3C2B) or (PIK3C2A) or (PIK3CD and PIK3R2) or (PIK3R1 and PIK3CD) or (PIK3R2 and PIK3CB) or (PIK3CA and PIK3R1) or (PIK3C2G) or (PIK3CA and PIK3R3) or (PIK3CB and PIK3R1) or (HCST and PIK3CG) or (PIK3CB and PIK3R3) or (PIK3CD and PIK3R1) or (PIK3R2 and PIK3CA) or (PIK3C3) or (PIK3CD and PIK3R3) or (PIK3CB and PIK3R1) or (PIK3CA and PIK3R1)
   Evidence: PMID 10358929

39. Phosphatidylinositol-5-Phosphate 4-Kinase, EC 2.7.1.149
   ATP + 1-Phosphatidyl-1D-Myo-Inositol 5-Phosphate -> H+ + ADP + Phosphatidylinositol 4,5-Bisphosphate  (cytosol)
   Genes: PI4KA or PI4K2A or PI4KB
   Evidence: PMID 10358929, 9211928, 9367159

40. Phosphatidylinositol-4, 5-Bisphosphate 4-Phosphatase
   H2O + Phosphatidylinositol 4,5-Bisphosphate -> Orthophosphate + 1-Phosphatidyl-1D-Myo-Inositol 5-Phosphate  (cytosol)
   Evidence: PMID 10358929

41. Phosphatidylinositol-3, 4, 5-Trisphosphate 3-Phosphatase, EC 3.1.3.67
   H2O + 1-Phosphatidyl-1D-Myo-Inositol 5-Phosphate -> Orthophosphate + 1-Phosphatidyl-1D-Myo-Inositol  (cytosol)
   Genes: TPTE2 or PTEN
   Evidence: PMID 7556092, 9367831

42. Phosphatidylinositol Phospholipase C, EC 3.1.4.3
   H2O + 1-Phosphatidyl-1D-Myo-Inositol -> H+ + Diglyceride + 1D-Myo-Inositol 1-Phosphate  (cytosol)
   Genes: PLCB1 or PLCG2 or PLCH1 or PLCD3 or PLCZ1 or PLCD4 or PLCH2 or PLCG1 or PLCE1 or PLCXD2 or PLCB4 or PLCB3 or PLCG1 or PLCL1 or PLCB4 or PLCB2 or PLCB1 or PLCD1
   Evidence: PMID 10702670, 10702683, 10760467, 11022047, 11022048, 11118617, 12117804, 12213492, 12416999, 13333955, 15140260, 1644792, 2167438, 7607669, 7612006, 7633416, 7789993, 7835906, 7849701, 7890667, 8530101, 9345909

43. Phosphatidylinositol-4, 5-Bisphosphate 5-Phosphatase, EC 3.1.3.36
   H2O + Phosphatidylinositol 4,5-Bisphosphate -> Orthophosphate + 1-Phosphatidyl-1D-Myo-Inositol 4-Phosphate  (cytosol)
   Genes: SYNJ1 or INPP5E or OCRL or SYNJ2 or SYNJ1 or OCRL or INPP5B
   Evidence: PMID 10764818, 12915445, 7721860, 7761412

44. Phosphatidylinositol 4, 5-Bisphosphate Phospholipase C, EC 3.1.4.11
   H2O + Phosphatidylinositol 4,5-Bisphosphate -> H+ + Diglyceride + 1D-Myo-Inositol 1,4,5-Trisphosphate  (cytosol)
   Genes: PLCB1 or PLCG2 or PLCH2 or PLCD3 or PLCZ1 or PLCD4 or PLCB2 or PLCG1 or PLCE1 or PLCD1 or PLCB4 or PLCB3 or PLCG1 or PLCL1 or PLCB4 or PLCXD2 or PLCB1 or PLCH1
   Evidence: PMID 10702670, 10702683, 10760467, 11022047, 11022048, 11118617, 12117804, 12213492, 12416999, 13333955, 15140260, 1644792, 2167438, 7607669, 7612006, 7633416, 7789993, 7835906, 7849701, 7890667, 8530101, 9345909

45. Phosphatidylinositol-3, 4, 5-Trisphosphate 3-Phosphatase, Nuclear, EC 3.1.3.67
   H2O + 1-Phosphatidyl-1D-Myo-Inositol 3,4,5-Trisphosphate -> Phosphatidylinositol 4,5-Bisphosphate + Orthophosphate  (nucleus)
   Genes: PTEN
   Evidence: PMID 11463863, 12728269

46. Phosphatidylinositol 4, 5-Bisphosphate 3-Kinase, Nuclear, EC 2.7.1.153
   ATP + Phosphatidylinositol 4,5-Bisphosphate -> H+ + ADP + 1-Phosphatidyl-1D-Myo-Inositol 3,4,5-Trisphosphate  (nucleus)
   Evidence: PMID 12728269

47. Phosphatidylinositol-3, 4, 5-Trisphosphate 5-Phosphatase, Nuclear
   H2O + 1-Phosphatidyl-1D-Myo-Inositol 3,4,5-Trisphosphate -> Orthophosphate + 1-Phosphatidyl-1D-Myo-Inositol 3,4-Bisphosphate  (nucleus)
   Evidence: PMID 12728269

48. Phosphatidylinositol-3, 4-Bisphosphate 3-Phosphatase, Nuclear
   H2O + 1-Phosphatidyl-1D-Myo-Inositol 3,4-Bisphosphate -> 1-Phosphatidyl-1D-Myo-Inositol 4-Phosphate + Orthophosphate  (nucleus)
   Evidence: PMID 12728269

49. Phosphatidylinositol 4-Phosphate 3-Kinase, Nuclear
   ATP + 1-Phosphatidyl-1D-Myo-Inositol 4-Phosphate -> H+ + ADP + 1-Phosphatidyl-1D-Myo-Inositol 3,4-Bisphosphate  (nucleus)
   Evidence: PMID 12728269
   Note: NCD Notice that contrary to some standards in texts, KEGG, etc, the Rtotal group accounts for the whole fatty acyl CoA (so the CHO only accounts for the core backbone), manner in which Rtotal was produced accounts for O and H balances. Formation of the Rtotal group (rxn flux)accounted for mass balance for CoA NJ changed EC from 2.7.1.149 (pail5p) to 2.7.1.68 (pail4p) - NCD

50. Phosphatidylinositol-3, 4-Bisphosphate 4-Phosphatase, Nuclear
   H2O + 1-Phosphatidyl-1D-Myo-Inositol 3,4-Bisphosphate -> Orthophosphate + 1-Phosphatidyl-1D-Myo-Inositol 3-Phosphate  (nucleus)
   Evidence: PMID 12728269

51. Phosphatidylinositol-3-Phosphate 3-Phosphatase, Nuclear, EC 2.6.1.58
   H2O + 1-Phosphatidyl-1D-Myo-Inositol 3-Phosphate -> 1-Phosphatidyl-1D-Myo-Inositol + Orthophosphate  (nucleus)
   Evidence: PMID 12728269
   Note: EC 3.1.3.- NCD

52. Phosphatidylinositol 3-Kinase, Nuclear, EC 2.7.1.137
   ATP + 1-Phosphatidyl-1D-Myo-Inositol -> H+ + ADP + 1-Phosphatidyl-1D-Myo-Inositol 3-Phosphate  (nucleus)
   Evidence: PMID 12728269

53. Phosphatidylinositol 3-Phosphate 4-Kinase, Nuclear, EC 1.14.16.1
   ATP + 1-Phosphatidyl-1D-Myo-Inositol 3-Phosphate -> H+ + ADP + 1-Phosphatidyl-1D-Myo-Inositol 3,4-Bisphosphate  (nucleus)
   Evidence: PMID 12728269
   Note: NCD FULLR corresponds to acyl/R groups in texts. NJ changed EC from 2.7.1.149 (pail5p) to 2.7.1.68 (pail4p) - NCD

54. Phosphatidylinositol 3, 4-Bisphosphate 5-Kinase, Nuclear, EC 2.6.1.58
   ATP + 1-Phosphatidyl-1D-Myo-Inositol 3,4-Bisphosphate -> H+ + ADP + 1-Phosphatidyl-1D-Myo-Inositol 3,4,5-Trisphosphate  (nucleus)
   Evidence: PMID 12728269

55. Phosphatidylinositol 4-Kinase, Nuclear, EC 2.7.1.67
   ATP + 1-Phosphatidyl-1D-Myo-Inositol -> H+ + ADP + 1-Phosphatidyl-1D-Myo-Inositol 4-Phosphate  (nucleus)
   Evidence: PMID 12728269

56. Phosphatidylinositol 4-Phosphate 5-Kinase, Nuclear, EC 2.7.1.68
   ATP + 1-Phosphatidyl-1D-Myo-Inositol 4-Phosphate -> H+ + ADP + Phosphatidylinositol 4,5-Bisphosphate  (nucleus)
   Evidence: PMID 12728269
   Note: Notice that contrary to some standards in texts, KEGG, etc, the Rtotal group accounts for the whole fatty acyl CoA (so the CHO only accounts for the core backbone), manner in which Rtotal was produced accounts for O and H balances. Formation of the Rtotal group (rxn flux)accounted for mass balance for CoA NJ changed EC from 2.7.1.149 (pail5p) to 2.7.1.68 (pail4p) - NCD

57. Phosphatidylinositol-4, 5-Bisphosphate 5-Phosphatase, Nuclear, EC 3.1.3.36
   H2O + Phosphatidylinositol 4,5-Bisphosphate -> 1-Phosphatidyl-1D-Myo-Inositol 4-Phosphate + Orthophosphate  (nucleus)
   Evidence: PMID 12728269

58. Phosphatidylinositol 4-Phosphate Phospholipase C, Nucleus
   H2O + 1-Phosphatidyl-1D-Myo-Inositol 4-Phosphate -> H+ + Diglyceride + (1R,2R,3R,4R,5R,6S)-2,3,5,6-Tetrahydroxy-4-(Phosphonatooxy)Cyclohexyl Phosphate  (nucleus)
   Genes: PLCB1 or PLCB1
   Evidence: PMID 10760467, 11118617, 12213492

59. Phosphatidylinositol 5-Kinase, Nuclear, EC 2.7.1.68
   ATP + 1-Phosphatidyl-1D-Myo-Inositol -> H+ + ADP + 1-Phosphatidyl-1D-Myo-Inositol 5-Phosphate  (nucleus)
   Evidence: PMID 12728269

60. Phosphatidylinositol-5-Phosphate 4-Kinase, Nuclear, EC 2.7.1.149
   ATP + 1-Phosphatidyl-1D-Myo-Inositol 5-Phosphate -> H+ + ADP + Phosphatidylinositol 4,5-Bisphosphate  (nucleus)
   Evidence: PMID 12728269

61. Phosphatidylinositol Phospholipase C, Nucleus, EC 3.1.4.3
   H2O + 1-Phosphatidyl-1D-Myo-Inositol -> H+ + Diglyceride + 1D-Myo-Inositol 1-Phosphate  (nucleus)
   Genes: PLCB1 or PLCB1
   Evidence: PMID 10760467, 11118617, 12213492

62. 5-Diphosphoinositol-1, 2, 3, 4, 6-Pentakisphosphate Diphosphohydrolase, EC 3.6.1.52
   H2O + 5-Diphosphoinositol Pentakisphosphate -> H+ + Orthophosphate + Myo-Inositol Hexakisphosphate  (cytosol)
   Genes: IP6K3 or IP6K1 or IP6K1
   Evidence: PMID 11502751

63. ATP:1D-Myo-Inositol-Hexakisphosphate 5-Phosphotransferase, EC 2.7.4.21
   ATP + Myo-Inositol Hexakisphosphate -> ADP + 5-Diphosphoinositol Pentakisphosphate  (cytosol)
   Genes: IP6K2 or PPIP5K2 or IP6K3 or PPIP5K1 or IP6K1
   KEGG R09087

64. Phosphatidylinositol-3, 4, 5-Trisphosphate 3-Phosphatase, EC 3.1.3.67
   H2O + 1-Phosphatidyl-1D-Myo-Inositol 5-Phosphate -> Orthophosphate + 1-Phosphatidyl-1D-Myo-Inositol  (Golgi apparatus)
   Genes: TPTE2 or PTEN
   Evidence: PMID 7556092, 9367831

65. 1-Phosphatidylinositol-4-Phosphate 5-Kinase, EC 2.7.1.68
   ATP + 1-Phosphatidyl-1D-Myo-Inositol -> H+ + ADP + 1-Phosphatidyl-1D-Myo-Inositol 5-Phosphate  (Golgi apparatus)
   Genes: PIP5K1B or PIP5K1A or PIP5KL1 or PIP5K1C
   Evidence: PMID 9211928, 10231032, 11493657, 10358929